An enzyme

Reaction:
* S-adenosyl-L-methionine + 3-(all-trans-polyprenyl)benzene-1,2-diol = S-adenosyl-L-homocysteine + 2-methoxy-6-(all-trans-polyprenyl)phenol

Reactions in KEGG:
* 2-Octaprenyl-6-hydroxyphenol + S-Adenosyl-L-methionine <=> 2-Octaprenyl-6-methoxyphenol + S-Adenosyl-L-homocysteine (R04988)
* 2-Polyprenyl-6-hydroxyphenol + S-Adenosyl-L-methionine <=> 2-Polyprenyl-6-methoxyphenol + S-Adenosyl-L-homocysteine (R08769)

Substrates:
* S-adenosyl-L-methionine; 3-(all-trans-polyprenyl)benzene-1,2-diol

Products:
* S-adenosyl-L-homocysteine; 2-methoxy-6-(all-trans-polyprenyl)phenol

Pathways:
* Ubiquinone and other terpenoid-quinone biosynthesis (map00130)
* Metabolic pathways (map01100)
* Biosynthesis of secondary metabolites (map01110)

Name of this enzyme: 2-polyprenyl-6-hydroxyphenol methylase
EC 2.1.1.222
Class: Transferases > Transferring one-carbon groups > Methyltransferases
Systematic name: S-adenosyl-L-methionine:3-(all-trans-polyprenyl)benzene-1,2-diol 2-O-methyltransferase
Also called: ubiG (gene name, ambiguous); ubiG methyltransferase (ambiguous); 2-octaprenyl-6-hydroxyphenol methylase

Comment:
* UbiG catalyses both methylation steps in ubiquinone biosynthesis in Escherichia coli. The second methylation is classified as EC 2.1.1.64 (3-demethylubiquinol 3-O-methyltransferase) [2]. In eukaryotes Coq3 catalyses the two methylation steps in ubiquinone biosynthesis. However, while the second methylation is common to both enzymes, the first methylation by Coq3 occurs at a different position within the pathway, and thus involves a different substrate and is classified as EC 2.1.1.114 (polyprenyldihydroxybenzoate methyltransferase). The substrate of the eukaryotic enzyme (3,4-dihydroxy-5-all-trans-polyprenylbenzoate) differs by an additional carboxylate moiety.

Orthologs:
* 2-polyprenyl-6-hydroxyphenyl methylase / 3-demethylubiquinone-9 3-methyltransferase (ubiG, K00568): E. coli ubiG

History:
* EC 2.1.1.222 created 2011, modified 2013

References:
* Poon WW et al. Yeast and rat Coq3 and Escherichia coli UbiG polypeptides catalyze both O-methyltransferase steps in coenzyme Q biosynthesis. J Biol Chem 274:21665-72 (1999) PMID:10419476
* Hsu AY et al. Complementation of coq3 mutant yeast by mitochondrial targeting of the Escherichia coli UbiG polypeptide: evidence that UbiG catalyzes both O-methylation steps in ubiquinone biosynthesis. Biochemistry 35:9797-806 (1996) PMID:8703953
